# ftsW-pycA

Organism: Bacillus subtilis 168
Source: DBTBS 4.1

Genes
Genes Synonyms Direction Genome position Function COG ID
ftsW ylaO + 1552899..1554110 COG0772D
pycA ylaP + 1554185..1557631 COG1038C

Operon evidence: ND
Reference:

Promoters

Binding factor Regulation Location Absolute position Binding seq.(cis-element) Experimental evidence
YofA Positive ND ND ND Lu Z, et al. (2007): RG

Terminator

Terminator sequence Absolute position Position from stop codon Free energy [kcal/mol] Downstream of
GAAAAAGCATAAAAAACAAAGAGTGTATATCAATGATATACACTCTTGTTTTTTATATAGAAA
                  >>>>>>>>>>>>>   <<<<<<<<<<<<<
1557638..1557666
7..35
-19.5
pycA
